A biochemical reaction

Equation
Alkane + Hydrogen peroxide <=> ROH + H2O

Compounds
H2O (C00001, H2O)
Hydrogen peroxide (C00027, H2O2)
ROH (C01335, HOR)
Alkane (C01371, HR)

Substrate-product pairs
ROH / Alkane (RC02362)

This reaction is substrate:hydrogen peroxide oxidoreductase (RH-hydroxylating or -epoxidising).
KEGG reaction R09507

Enzymes
unspecific peroxygenase (EC 1.11.2.1)
